YEA4 (SGD:S000000730)
Organism: Saccharomyces cerevisiae S288C
Type: Gene Ontology causal activity model

Annotated activities:
- YEA4 has UDP-N-acetylglucosamine transmembrane transporter activity [mutant phenotype: PMID 10788474]
- YEA4 acts in UDP-glucose transmembrane transport [genetic interaction: PMID 18693752]
- YEA4 acts in transmembrane transport [mutant phenotype: PMID 10788474]
- YEA4 acts in UDP-N-acetylglucosamine transmembrane transport [mutant phenotype: PMID 10788474]
- YEA4 acts in chitin biosynthetic process [mutant phenotype: PMID 10788474]
Other statements:
- YEA4 (located in endoplasmic reticulum) [direct assay: PMID 10788474]